Ortholog: phosphogluconate dehydratase
KEGG ortholog K01690
Symbol: edd
EC: 4.2.1.12

Reactions catalysed:
* 6-Phospho-D-gluconate <=> 2-Dehydro-3-deoxy-6-phospho-D-gluconate + H2O (R02036)

Pathways:
* Pentose phosphate pathway (map00030)
* Metabolic pathways (map01100)
* Microbial metabolism in diverse environments (map01120)
* Carbon metabolism (map01200)

Modules:
* Entner-Doudoroff pathway, glucose-6P => glyceraldehyde-3P + pyruvate (M00008)

Functional classification:
* Enzymes > 4. Lyases > 4.2  Carbon-oxygen lyases > 4.2.1  Hydro-lyases > 4.2.1.12  phosphogluconate dehydratase

Genes in model organisms:
* Escherichia coli K-12 MG1655: edd
* Pseudomonas aeruginosa PAO1: edd

Cross-references:
* COG: COG0129
* GO: 0004456

References:
* Barnell WO et al. Sequence and genetic organization of a Zymomonas mobilis gene cluster that encodes several enzymes of glucose metabolism. J Bacteriol 172:7227-40 (1990) PMID:2254282
